MNXR103447: Nucleoside-Diphosphate Kinase

Reaction: dTDP + dATP = dTTP + dADP
Mass and charge balanced.
Compounds:
- dTDP (MNXM152; chebi:58369), C10H13N2O11P2, charge -3, SMILES CC1=CN([C@H]2C[C@H](O)[C@@H](COP(=O)([O-])OP(=O)([O-])[O-])O2)C(=O)NC1=O
- dATP (MNXM286; chebi:61404), C10H12N5O12P3, charge -4, SMILES NC1=NC=NC2=C1N=CN2[C@H]1C[C@H](O)[C@@H](COP(=O)([O-])OP(=O)([O-])OP(=O)([O-])[O-])O1
- dTTP (MNXM394; chebi:37568), C10H13N2O14P3, charge -4, SMILES CC1=CN([C@H]2C[C@H](O)[C@@H](COP(=O)([O-])OP(=O)([O-])OP(=O)([O-])[O-])O2)C(=O)NC1=O
- dADP (MNXM735047; chebi:57667), C10H12N5O9P2, charge -3, SMILES NC1=NC=NC2=C1N=CN2[C@H]1C[C@H](O)[C@@H](COP(=O)([O-])OP(=O)([O-])[O-])O1

The same reaction in each source database:
- BiGG RE0453C (Nucleoside-Diphosphate Kinase): DADP C10H12N5O9P2 + DTTP C10H13N2O14P3 = DATP C10H12N5O12P3 + DTDP C10H13N2O11P2
- BiGG RE0453M (Nucleoside-Diphosphate Kinase): DADP C10H12N5O9P2 + DTTP C10H13N2O14P3 = DATP C10H12N5O12P3 + DTDP C10H13N2O11P2
- BiGG RE0453N (Nucleoside-Diphosphate Kinase): DADP C10H12N5O9P2 + DTTP C10H13N2O14P3 = DATP C10H12N5O12P3 + DTDP C10H13N2O11P2
- VMH RE0453C: dATP + dTDP => dADP + dTTP
- VMH RE0453M: dATP + dTDP => dADP + dTTP
- VMH RE0453N: dATP + dTDP => dADP + dTTP
